# C1c-C5a:*-*:C1b+C2b+O1a-C1b+C2b+O5a
KEGG reaction class RC00241 (atom-type changes at the reaction centre, the different atoms and the matched atoms)

Substrate-product pairs:
  Prostaglandin E2 / (5Z,13E)-11alpha-Hydroxy-9,15-dioxoprost-5,13-dienoate
  Prostaglandin F2alpha / 15-Keto-prostaglandin F2alpha
  Prostaglandin D2 / (5Z,13E)-9alpha-Hydroxy-11,15-dioxoprosta-5,13-dienoate
  Prostaglandin I2 / (5Z,13E)-6,9alpha-Epoxy-11alpha-hydroxy-15-oxoprosta-5,13-dienoate
  Leukotriene B4 / 12-Keto-leukotriene B4
  15-OxoETE / (15S)-15-Hydroxy-5,8,11-cis-13-trans-eicosatetraenoate
  (13E)-11alpha-Hydroxy-9,15-dioxoprost-13-enoate / Alprostadil
  5(S)-HETE / 5-OxoETE
  13(S)-HODE / 13-OxoODE
  3-Hydroxy-5-methylhex-4-enoyl-CoA / 5-Methyl-3-oxo-4-hexenoyl-CoA
  (R)-Ipsdienol / Ipsdienone

Reactions:
  Prostaglandin E2 + NAD+ <=> (5Z,13E)-11alpha-Hydroxy-9,15-dioxoprost-5,13-dienoate + NADH + H+ (R02580)
  Prostaglandin F2alpha + NAD+ <=> 15-Keto-prostaglandin F2alpha + NADH + H+ (R02683)
  Prostaglandin D2 + NADP+ <=> (5Z,13E)-9alpha-Hydroxy-11,15-dioxoprosta-5,13-dienoate + NADPH + H+ (R02800)
  Prostaglandin I2 + NADP+ <=> (5Z,13E)-6,9alpha-Epoxy-11alpha-hydroxy-15-oxoprosta-5,13-dienoate + NADPH + H+ (R03520)
  Leukotriene B4 + NAD+ <=> 12-Keto-leukotriene B4 + H+ + NADH (R03863)
  Leukotriene B4 + NADP+ <=> 12-Keto-leukotriene B4 + H+ + NADPH (R03864)
  (15S)-15-Hydroxy-5,8,11-cis-13-trans-eicosatetraenoate + NAD+ <=> 15-OxoETE + NADH + H+ (R04517)
  (15S)-15-Hydroxy-5,8,11-cis-13-trans-eicosatetraenoate + NADP+ <=> 15-OxoETE + NADPH + H+ (R04518)
  Alprostadil + NADP+ <=> (13E)-11alpha-Hydroxy-9,15-dioxoprost-13-enoate + NADPH + H+ (R04552)
  13(S)-HODE + NAD+ <=> 13-OxoODE + NADH + H+ (R07058)
  3-Hydroxy-5-methylhex-4-enoyl-CoA + NAD+ <=> 5-Methyl-3-oxo-4-hexenoyl-CoA + NADH + H+ (R08094)
  (R)-Ipsdienol + NAD+ <=> Ipsdienone + NADH + H+ (R10918)
  (R)-Ipsdienol + NADP+ <=> Ipsdienone + NADPH + H+ (R10919)
  5(S)-HETE + NADP+ <=> 5-OxoETE + NADPH + H+ (R13040)

Pathways:
  Arachidonic acid metabolism (rn00590)
  Linoleic acid metabolism (rn00591)
  Monoterpenoid biosynthesis (rn00902)
  Pinene, camphor and geraniol degradation (rn00907)
  Metabolic pathways (rn01100)
  Biosynthesis of secondary metabolites (rn01110)
  Microbial metabolism in diverse environments (rn01120)

Orthologs:
  3-hydroxyacyl-CoA dehydrogenase [EC:1.1.1.35] (K00022)
  15-hydroxyprostaglandin dehydrogenase (NAD) [EC:1.1.1.141] (K00069)
  3-hydroxyacyl-CoA dehydrogenase / enoyl-CoA hydratase / 3-hydroxybutyryl-CoA epimerase [EC:1.1.1.35 4.2.1.17 5.1.2.3] (K01782)
  3-hydroxyacyl-CoA dehydrogenase / enoyl-CoA hydratase / 3-hydroxybutyryl-CoA epimerase / enoyl-CoA isomerase [EC:1.1.1.35 4.2.1.17 5.1.2.3 5.3.3.8] (K01825)
  prostaglandin reductase 3 [EC:1.3.1.48] (K07119)
  prostaglandin reductase 1 [EC:1.3.1.74 1.3.1.48] (K13948)
  prostaglandin reductase 2 [EC:1.3.1.48] (K13949)
  ipsdienol dehydrogenase [EC:1.1.1.386] (K20142)
